The Chloroplast Trigalactosyldiacylglycerol-4 Porin (TGD4) Family. (TC 1.B.82)

Transporter Classification Database family. Class 1: Channels/Pores; subclass 1.B: β-Barrel Porins.

Chloroplast membrane lipid synthesis relies on the import of glycerolipids from the ER. The TGD (TriGalactosylDiacylglycerol) proteins are required for this lipid transfer process. The TGD1, 2, and 3 proteins form an ABC (ATP-binding cassette) transporter transporting ER-derived lipids through the inner envelope membrane of the chloroplast, while TGD4 binds phosphatidic acid (PtdOH) and resides in the outer chloroplast envelope. Wang et al. 2013 identified two sequences in TGD4, amino acids 1-80 and 110-145, which are necessary and sufficient for PtdOH binding. Deletion of both sequences abolished PtdOH binding activity. They also found that TGD4 from 18:3 plants bound specifically and with increased affinity PtdOH. TGD4 did not interact with other proteins and formed a homodimer both in vitro and in vivo. Their results suggested that TGD4 is an integral dimeric β-barrel lipid transfer protein that binds PtdOH with its N terminus and contains dimerization domains at its C terminus (Wang et al. 2013).